Il22ra2 (MGI:MGI:2665114)
GO-CAM causal activity model. Organism: Mus musculus.

Annotated activities:
- Il22ra2 acts causally upstream of or within negative regulation of inflammatory response [mutant phenotype: PMID 23075849]
- Il22ra2 acts causally upstream of or within regulation of tyrosine phosphorylation of STAT protein [direct assay: PMID 12700595]
- Il22ra2 has protein binding; input Il22 [physical interaction: PMID 12700595]
Other statements:
- Il22ra2 (located in cytosol) [direct assay: PMID 12700595]